ITGB7+ITGAE
Organism: Homo sapiens

Ligands in cell-cell communication lists:
1. CDH1 (Cadherin-1): listed by CellPhoneDB v5, ICELLNET v2; Adhesion by Cadherin; adhesion-adhesion; Cell adhesion; PMID 9425167